DCLRE1C: pathway-derived functional interactions
Reactome functional interaction network. Organism: Homo sapiens.

- DCLRE1C is acted on by [activation, same complex, shared input] ATM, H2AX, MDC1, MRE11, NBN, RAD50, RNF8, TP53BP1.
- DCLRE1C is functionally linked, without direction, to [same complex, shared input] APLF, APTX, DNTT, H3-4, H4C1, HERC2, KAT5, LIG4, NHEJ1, NSD2, PAXIP1, PIAS4, PNKP, POLL, POLM, PRKDC, RIF1, RNF168, UBE2N, UBE2V2, XRCC4, XRCC5, XRCC6.